MNXR200969: reaction in the MetaNetX namespace

Reaction: hexadecanedioyl-CoA (MNXM1101299) + H2O (WATER) = hexadecanedioate (MNXM11807) + H(+) (MNXM1) + CoA (MNXM727276)
Mass and charge balanced.
Compounds:
- hexadecanedioyl-CoA (MNXM1101299; chebi:77085), C37H59N7O19P3S, charge -5, SMILES CC(C)(COP(=O)([O-])OP(=O)([O-])OC[C@H]1O[C@@H](N2C=NC3=C2N=CN=C3N)[C@H](O)[C@@H]1OP(=O)([O-])[O-])[C@@H](O)C(=O)NCCC(=O)NCCSC(=O)CCCCCCCCCCCCCCC(=O)[O-]
- H2O (WATER; mnx:WATER), H2O, charge 0, SMILES [H]O[H]
- hexadecanedioate (MNXM11807; chebi:76276), C16H28O4, charge -2, SMILES O=C([O-])CCCCCCCCCCCCCCC(=O)[O-]
- H(+) (MNXM1; mnx:PROTON), H, charge 1, SMILES [H+]
- CoA (MNXM727276; chebi:57287), C21H32N7O16P3S, charge -4, SMILES CC(C)(COP(=O)([O-])OP(=O)([O-])OC[C@H]1O[C@@H](N2C=NC3=C2N=CN=C3N)[C@H](O)[C@@H]1OP(=O)([O-])[O-])[C@@H](O)C(=O)NCCC(=O)NCCS

The same reaction in each source database:
- Rhea 67696: hexadecanedioyl-CoA + H2O = hexadecanedioate + CoA + H(+)
